hyperforin
Cricetinae, Comparative Toxicogenomics Database, MeSH C001654

Hyperforin affects the expression of protein:
- EEF2, ENO3, HSP90AB1, HSP90B1, SYNCRIP, TUBB (PMID 15095150)
